Pathway figure: Working model: mobilization of REs in response to death triggers
Paper: Regulation of Cell Death by Recycling Endosomes and Golgi Membrane Dynamics via a Pathway Involving Src-family kinases, Cdc42 and Rab11a. Marie-Claude Landry, et al. Mol Biol Cell. 2009 Sep 15;20(18):4091-4106. PMC2743627, Figure 10
Text mining of the figure suggests these Homo sapiens genes: ACTB, ACTA2, ACTA1, ACTC1, ACTG1, CDC42, ACTG2

Caption: Working model: mobilization of REs in response to death triggers. We propose that the mobilization of REs via the coordinated actions of SFKs and Cdc42 at REs, which would control an actin-regulated Rab11a retrograde route at the endosome–Golgi interface, could be part of the upstream events that relay death signals to cellular organelles. REs could deliver signaling moieties controlling actin dynamics, which in turn would contribute to the remodeling of Golgi membranes (Golgi membrane scattering) whose dynamic changes regulate the progression of cell death. See Discussion for details.
